Sfxn5 (MGI:MGI:2137681)
Organism: Mus musculus
Type: Gene Ontology causal activity model

Other statements:
- Sfxn5 (located in mitochondrial inner membrane) [high throughput direct assay: PMID 12865426]
- Sfxn5 (located in mitochondrion) [high throughput direct assay: PMID 18614015]